A KEGG ortholog group

Functional classification
- KEGG Orthology (KO) > Not Included in Pathway or Brite > Unclassified: metabolism > Enzymes with EC numbers
- Enzymes > 2. Transferases > 2.7  Transferring phosphorus-containing groups > 2.7.1  Phosphotransferases with an alcohol group as acceptor > 2.7.1.85  this ortholog

The ortholog described above: beta-glucoside kinase
KEGG ortholog K18673
Symbol: bglK
EC: 2.7.1.85

Cross-references
- COG: COG1940
- GO: 0047700

References
- Thompson J et al. Beta-glucoside kinase (BglK) from Klebsiella pneumoniae. Purification, properties, and preparative synthesis of 6-phospho-beta-D-glucosides. J Biol Chem 277:34310-21 (2002) doi:10.1074/jbc.M206397200
